MNXR186588: mycoketide mannosyltranferase

Reaction: GDP + CPD-18607 = GDP-alpha-D-mannose + Mycoketide-Phosphates
Not balanced or not checked.
Compounds:
- GDP (MNXM1103285; chebi:58189), C10H12N5O11P2, charge -3, SMILES NC1=NC2=C(N=CN2[C@@H]2O[C@H](COP(=O)([O-])OP(=O)([O-])[O-])[C@@H](O)[C@H]2O)C(=O)N1
- CPD-18607 (MNXM744194; seedM:cpd36240), C36H71O9P*, charge -1, SMILES [*]CCCCC[C@H](C)CCC[C@H](C)CCC[C@H](C)CCC[C@H](C)CCC[C@H](C)CCCOP(=O)([O-])O[C@H]1O[C@H](CO)[C@@H](O)[C@H](O)[C@@H]1O
- GDP-alpha-D-mannose (MNXM1104188; chebi:57527), C16H23N5O16P2, charge -2, SMILES NC1=NC2=C(N=CN2[C@@H]2O[C@H](COP(=O)([O-])OP(=O)([O-])O[C@H]3O[C@H](CO)[C@@H](O)[C@H](O)[C@@H]3O)[C@@H](O)[C@H]2O)C(=O)N1
- Mycoketide-Phosphates (MNXM744378; seedM:cpd37195), C30H60O4P*, charge -2, SMILES [*]CCCCC[C@H](C)CCC[C@H](C)CCC[C@H](C)CCC[C@H](C)CCC[C@H](C)CCCOP(=O)([O-])[O-]

The same reaction in each source database:
- ModelSEED rxn45931 (mycoketide mannosyltranferase): H+ + GDP-mannose + Mycoketide-Phosphates = GDP + CPD-18607
